HPCAL1: innate immunity interactions
Curated in InnateDB. Organism: Homo sapiens.

IKBKG interacts with HPCAL1 (physical association). protein array, PMID 20098747